Pathway figure: Vitamin B12 Auxotrophy in Isolates from the Deep Subsurface of the Iberian Pyrite Belt
Paper: Vitamin B12 Auxotrophy in Isolates from the Deep Subsurface of the Iberian Pyrite Belt. Guillermo Mateos, et al. Genes (Basel). 2023 Jul;14(7):1339. PMC10378866, F2

Caption: (A). Cobalamin-dependent enzymes, enclosed in red squares, with their corresponding reactions. (B). Cobalamin-independent counterparts, enclosed in green squares, with their corresponding reactions. (C). Adenosylcobalamin synthesis pathway; the anaerobic pathway represented by orange squares, the aerobic pathway by blue squares, and the rest of the proteins by light blue squares. Squares with black borders represent proteins that are essential for the synthesis of B12 and the dashed lines indicate which proteins are orthologs based on their sequence [].
